CFD1 (SGD:S000001265)
GO-CAM causal activity model. Organism: Saccharomyces cerevisiae S288C.

Annotated activities:
- CFD1 has 4 iron, 4 sulfur cluster binding [direct assay: PMID 17401378]
- CFD1 acts in iron-sulfur cluster assembly [direct assay: PMID 17401378]
- CFD1 acts in tRNA wobble uridine modification [mutant phenotype: PMID 18755837]
Other statements:
- CFD1 (contributes to ATP hydrolysis activity (input NBP35)) [direct assay: PMID 26195633]
- CFD1 (located in cytoplasm) [direct assay: PMID 12970194]
- CFD1 (part of cytosolic [4Fe-4S] assembly scaffold complex) [direct assay: PMID 26195633]